Plant Extracts (part 7 of 21)
Homo sapiens, Comparative Toxicogenomics Database, MeSH D010936

- [Plant Extracts co-treated with Resveratrol] results in decreased expression of FOXN4 mRNA (PMID 23557933)
- Plant Extracts inhibits the reaction [Contrast Media results in decreased phosphorylation of FOXO1 protein] (PMID 25603236)
- Plant Extracts inhibits the reaction [Diatrizoate results in decreased phosphorylation of FOXO1 protein] (PMID 25603236)
- Plant Extracts inhibits the reaction [Contrast Media results in decreased phosphorylation of FOXO3A protein] (PMID 25603236)
- Plant Extracts inhibits the reaction [Diatrizoate results in decreased phosphorylation of FOXO3A protein] (PMID 25603236)
- [Plant Extracts co-treated with Resveratrol] results in decreased expression of FOXP4 mRNA (PMID 23557933)
- [Plant Extracts co-treated with Resveratrol] results in decreased expression of FOXS1 mRNA (PMID 23557933)
- [Plant Extracts co-treated with Resveratrol] results in increased expression of FRA10AC1 mRNA (PMID 23557933)
- [Plant Extracts co-treated with Resveratrol] results in decreased expression of FRMD1 mRNA (PMID 23557933)
- [Plant Extracts co-treated with Resveratrol] results in decreased expression of FRMD8 mRNA (PMID 23557933)
- [Plant Extracts co-treated with Resveratrol] results in decreased expression of FRRS1L mRNA (PMID 23557933)
- [Plant Extracts co-treated with Resveratrol] results in increased expression of FRS2 mRNA (PMID 23557933)
- [Plant Extracts co-treated with Resveratrol] results in decreased expression of FSTL4 mRNA (PMID 23557933)
- [Plant Extracts co-treated with Resveratrol] results in decreased expression of FTH1P19 mRNA (PMID 23557933)
- [Plant Extracts co-treated with Resveratrol] results in decreased expression of FTHL17 mRNA (PMID 23557933)
- [Plant Extracts co-treated with Resveratrol] results in decreased expression of FTMT mRNA (PMID 23557933)
- [Plant Extracts co-treated with Resveratrol] results in increased expression of FTSJ3 mRNA (PMID 23557933)
- [Plant Extracts co-treated with Resveratrol] results in increased expression of FUBP1 mRNA (PMID 23557933)
- [Plant Extracts co-treated with Resveratrol] results in increased expression of FUCA2 mRNA (PMID 23557933)
- [Plant Extracts co-treated with Resveratrol] results in decreased expression of FUT3 mRNA (PMID 23557933)
- [Plant Extracts co-treated with Resveratrol] results in increased expression of FXR1 mRNA (PMID 23557933)
- [Plant Extracts co-treated with Resveratrol] results in decreased expression of FXYD2 mRNA (PMID 23557933)
- [Plant Extracts co-treated with Resveratrol] results in decreased expression of FXYD7 mRNA (PMID 23557933)
- [Plant Extracts co-treated with Resveratrol] results in decreased expression of FZD4 mRNA (PMID 23557933)
- [Plant Extracts co-treated with Resveratrol] results in decreased expression of FZD7 mRNA (PMID 23557933)
- [Plant Extracts co-treated with Resveratrol] results in increased expression of GABPA mRNA (PMID 23557933)
- [Plant Extracts co-treated with Resveratrol] results in increased expression of GABPB1 mRNA (PMID 23557933)
- [Plant Extracts co-treated with Resveratrol] results in decreased expression of GABRA4 mRNA (PMID 23557933)
- [Plant Extracts co-treated with Resveratrol] results in decreased expression of GABRB2 mRNA (PMID 23557933)
- Plant Extracts affects the reaction [Lipopolysaccharides affects the expression of GADD45A mRNA] (PMID 28070326)
- [Plant Extracts co-treated with Resveratrol] results in decreased expression of GAGE12B mRNA (PMID 23557933)
- [Plant Extracts co-treated with Resveratrol] results in decreased expression of GAL mRNA (PMID 23557933)
- [Plant Extracts co-treated with Resveratrol] results in decreased expression of GAL3ST4 mRNA (PMID 23557933)
- [Plant Extracts co-treated with Resveratrol] results in increased expression of GALK2 mRNA (PMID 23557933)
- [Plant Extracts co-treated with Resveratrol] results in decreased expression of GALNT14 mRNA (PMID 23557933)
- [Plant Extracts co-treated with Resveratrol] results in decreased expression of GALNT15 mRNA (PMID 23557933)
- [Plant Extracts co-treated with Resveratrol] results in decreased expression of GALNT16 mRNA (PMID 23557933)
- [Plant Extracts co-treated with Resveratrol] results in decreased expression of GALNT17 mRNA (PMID 23557933)
- [Plant Extracts co-treated with Resveratrol] results in increased expression of GALNT4 mRNA (PMID 23557933)
- [Plant Extracts co-treated with Resveratrol] results in decreased expression of GALNT5 mRNA (PMID 23557933)
- [Plant Extracts co-treated with Resveratrol] results in increased expression of GALNT7 mRNA (PMID 23557933)
- [Plant Extracts co-treated with Resveratrol] results in decreased expression of GALR1 mRNA (PMID 23557933)
- [Plant Extracts co-treated with Resveratrol] results in decreased expression of GALR3 mRNA (PMID 23557933)
- [Plant Extracts co-treated with Resveratrol] results in increased expression of GAPVD1 mRNA (PMID 23557933)
- [Plant Extracts co-treated with Resveratrol] results in decreased expression of GARIN1B mRNA (PMID 23557933)
- [Plant Extracts co-treated with Resveratrol] results in decreased expression of GARIN3 mRNA (PMID 23557933)
- [Plant Extracts co-treated with Resveratrol] results in decreased expression of GARIN4 mRNA (PMID 23557933)
- [Plant Extracts co-treated with Resveratrol] results in decreased expression of GARIN5B mRNA (PMID 23557933)
- [Plant Extracts co-treated with Resveratrol] results in increased expression of GARS1 mRNA (PMID 23557933)
- [Plant Extracts co-treated with Resveratrol] results in increased expression of GART mRNA (PMID 23557933)
- [Plant Extracts co-treated with Resveratrol] results in decreased expression of GAS2L1 mRNA (PMID 23557933)
- [Plant Extracts co-treated with Resveratrol] results in decreased expression of GASK1A mRNA (PMID 23557933)
- [Plant Extracts co-treated with Resveratrol] results in decreased expression of GATA5 mRNA (PMID 23557933)
- [Plant Extracts co-treated with Resveratrol] results in increased expression of GATD3 mRNA (PMID 23557933)
- [Plant Extracts co-treated with Resveratrol] results in increased expression of GBE1 mRNA (PMID 23557933)
- [Plant Extracts co-treated with Resveratrol] results in increased expression of GBP2 mRNA (PMID 23557933)
- [Plant Extracts co-treated with Resveratrol] results in decreased expression of GBX2 mRNA (PMID 23557933)
- [Plant Extracts co-treated with Resveratrol] results in decreased expression of GCAT mRNA (PMID 23557933)
- [Plant Extracts co-treated with Resveratrol] results in increased expression of GCC1 mRNA (PMID 23557933)
- [Plant Extracts co-treated with Resveratrol] results in increased expression of GCFC2 mRNA (PMID 23557933)
- 2-(2-amino-3-methoxyphenyl)-4H-1-benzopyran-4-one inhibits the reaction [Plant Extracts results in increased expression of GCLC protein] (PMID 30626086)
- rottlerin inhibits the reaction [Plant Extracts results in increased expression of GCLC protein] (PMID 30626086)
- SB 203580 inhibits the reaction [Plant Extracts results in increased expression of GCLC protein] (PMID 30626086)
- [Plant Extracts co-treated with Resveratrol] results in decreased expression of GCM2 mRNA (PMID 23557933)
- [Plant Extracts co-treated with Resveratrol] results in increased expression of GCNT2 mRNA (PMID 23557933)
- [Plant Extracts co-treated with Resveratrol] results in decreased expression of GCNT3 mRNA (PMID 23557933)
- [Plant Extracts co-treated with Resveratrol] results in decreased expression of GDA mRNA (PMID 23557933)
- [Plant Extracts co-treated with Resveratrol] results in decreased expression of GDAP1L1 mRNA (PMID 23557933)
- [Plant Extracts co-treated with Resveratrol] results in increased expression of GDAP2 mRNA (PMID 23557933)
- [Plant Extracts co-treated with Resveratrol] results in decreased expression of GDF10 mRNA (PMID 23557933)
- [Plant Extracts co-treated with Resveratrol] results in decreased expression of GDF2 mRNA (PMID 23557933)
- [Plant Extracts co-treated with Resveratrol] results in increased expression of GDPGP1 mRNA (PMID 23557933)
- [Plant Extracts co-treated with Resveratrol] results in increased expression of GEMIN2 mRNA (PMID 23557933)
- [Plant Extracts co-treated with Resveratrol] results in increased expression of GEMIN7 mRNA (PMID 23557933)
- [Plant Extracts co-treated with Resveratrol] results in increased expression of GEN1 mRNA (PMID 23557933)
- [Plant Extracts co-treated with Resveratrol] results in decreased expression of GFAP mRNA (PMID 23557933)
- [Plant Extracts co-treated with Resveratrol] results in increased expression of GFM2 mRNA (PMID 23557933)
- [Plant Extracts co-treated with Resveratrol] results in increased expression of GFOD1 mRNA (PMID 23557933)
- [Plant Extracts co-treated with Resveratrol] results in decreased expression of GFRA4 mRNA (PMID 23557933)
- [Plant Extracts co-treated with Resveratrol] results in increased expression of GGA2 mRNA (PMID 23557933)
- [Plant Extracts co-treated with Resveratrol] results in decreased expression of GGN mRNA (PMID 23557933)
- [Plant Extracts co-treated with Resveratrol] results in increased expression of GGNBP2 mRNA (PMID 23557933)
- [Plant Extracts co-treated with Resveratrol] results in decreased expression of GHR mRNA (PMID 23557933)
- [Plant Extracts co-treated with Resveratrol] results in decreased expression of GHRH mRNA (PMID 23557933)
- [Plant Extracts co-treated with Resveratrol] results in decreased expression of GHRL mRNA (PMID 23557933)
- [Plant Extracts co-treated with Resveratrol] results in increased expression of GIGYF2 mRNA (PMID 23557933)
- [Plant Extracts co-treated with Resveratrol] results in decreased expression of GIPC1 mRNA (PMID 23557933)
- [Plant Extracts co-treated with Resveratrol] results in decreased expression of GJA1 mRNA (PMID 23557933)
- Plant Extracts inhibits the reaction [Oxygen deficiency results in increased expression of GJA1 mRNA] (PMID 23452621)
- [Plant Extracts co-treated with Resveratrol] results in decreased expression of GJA10 mRNA (PMID 23557933)
- [Plant Extracts co-treated with Resveratrol] results in decreased expression of GJA3 mRNA (PMID 23557933)
- [Plant Extracts co-treated with Resveratrol] results in decreased expression of GJA4 mRNA (PMID 23557933)
- [Plant Extracts co-treated with Resveratrol] results in decreased expression of GJD2 mRNA (PMID 23557933)
- [Plant Extracts co-treated with Resveratrol] results in decreased expression of GJD3 mRNA (PMID 23557933)
- [Plant Extracts co-treated with Resveratrol] results in decreased expression of GJD4 mRNA (PMID 23557933)
- [Plant Extracts co-treated with Resveratrol] results in increased expression of GK mRNA (PMID 23557933)
- [Plant Extracts co-treated with Resveratrol] results in increased expression of GK5 mRNA (PMID 23557933)
- [Plant Extracts co-treated with Resveratrol] results in increased expression of GLCE mRNA (PMID 23557933)
- [Plant Extracts co-treated with Resveratrol] results in decreased expression of GLI1 mRNA (PMID 23557933)
- [Plant Extracts co-treated with Resveratrol] results in decreased expression of GLI4 mRNA (PMID 23557933)
- [Plant Extracts co-treated with Resveratrol] results in increased expression of GLIPR1 mRNA (PMID 23557933)
- [Plant Extracts co-treated with Resveratrol] results in decreased expression of GLIS1 mRNA (PMID 23557933)
- [Plant Extracts co-treated with Resveratrol] results in decreased expression of GLIS2 mRNA (PMID 23557933)
- [Plant Extracts co-treated with Resveratrol] results in increased expression of GLMN mRNA (PMID 23557933)
- [Plant Extracts co-treated with Resveratrol] results in increased expression of GLT1D1 mRNA (PMID 23557933)
- [Plant Extracts co-treated with Resveratrol] results in decreased expression of GLT6D1 mRNA (PMID 23557933)
- [Plant Extracts co-treated with Resveratrol] results in decreased expression of GLTPD2 mRNA (PMID 23557933)
- [Plant Extracts co-treated with Resveratrol] results in increased expression of GLUD1 mRNA (PMID 23557933)
- [Plant Extracts co-treated with Resveratrol] results in increased expression of GMFB mRNA (PMID 23557933)
- [Plant Extracts co-treated with Resveratrol] results in decreased expression of GMIP mRNA (PMID 23557933)
- [Plant Extracts co-treated with Resveratrol] results in increased expression of GMNN mRNA (PMID 23557933)
- [Plant Extracts co-treated with Resveratrol] results in decreased expression of GNAI2 mRNA (PMID 23557933)
- [Plant Extracts co-treated with Resveratrol] results in increased expression of GNAI3 mRNA (PMID 23557933)
- [Plant Extracts co-treated with Resveratrol] results in increased expression of GNB4 mRNA (PMID 23557933)
- [Plant Extracts co-treated with Resveratrol] results in decreased expression of GNG4 mRNA (PMID 23557933)
- [Plant Extracts co-treated with Resveratrol] results in increased expression of GNL3L mRNA (PMID 23557933)
- [Plant Extracts co-treated with Resveratrol] results in increased expression of GNPDA1 mRNA (PMID 23557933)
- [Plant Extracts co-treated with Resveratrol] results in increased expression of GNPTAB mRNA (PMID 23557933)
- [Plant Extracts co-treated with Resveratrol] results in increased expression of GNS mRNA (PMID 23557933)
- [Plant Extracts co-treated with Resveratrol] results in increased expression of GOLGA4 mRNA (PMID 23557933)
- [Plant Extracts co-treated with Resveratrol] results in increased expression of GOLGA8A mRNA (PMID 23557933)
- [Plant Extracts co-treated with Resveratrol] results in increased expression of GOLGA8B mRNA (PMID 23557933)
- [Plant Extracts co-treated with Resveratrol] results in increased expression of GOLGA8IP mRNA (PMID 23557933)
- [Plant Extracts co-treated with Resveratrol] results in increased expression of GOLGB1 mRNA (PMID 23557933)
- [Plant Extracts co-treated with Resveratrol] results in increased expression of GOLIM4 mRNA (PMID 23557933)
- [Plant Extracts co-treated with Resveratrol] results in increased expression of GOLT1B mRNA (PMID 23557933)
- [Plant Extracts co-treated with Resveratrol] results in increased expression of GOPC mRNA (PMID 23557933)
- [Plant Extracts co-treated with Resveratrol] results in increased expression of GORAB mRNA (PMID 23557933)
- [Plant Extracts co-treated with Resveratrol] results in increased expression of GOSR2 mRNA (PMID 23557933)
- [Plant Extracts co-treated with Resveratrol] results in increased expression of GPALPP1 mRNA (PMID 23557933)
- [Plant Extracts co-treated with Resveratrol] results in increased expression of GPAT3 mRNA (PMID 23557933)
- [Plant Extracts co-treated with Resveratrol] results in increased expression of GPATCH1 mRNA (PMID 23557933)
- [Plant Extracts co-treated with Resveratrol] results in increased expression of GPATCH2 mRNA (PMID 23557933)
- [Plant Extracts co-treated with Resveratrol] results in decreased expression of GPATCH4 mRNA (PMID 23557933)
- [Plant Extracts co-treated with Resveratrol] results in decreased expression of GPD1 mRNA (PMID 23557933)
- [Plant Extracts co-treated with Resveratrol] results in increased expression of GPD2 mRNA (PMID 23557933)
- [Plant Extracts co-treated with Resveratrol] results in decreased expression of GPIHBP1 mRNA (PMID 23557933)
- [Plant Extracts co-treated with Resveratrol] results in increased expression of GPN1 mRNA (PMID 23557933)
- [Plant Extracts co-treated with Resveratrol] results in increased expression of GPN3 mRNA (PMID 23557933)
- [Plant Extracts co-treated with Resveratrol] results in decreased expression of GPR137 mRNA (PMID 23557933)
- [Plant Extracts co-treated with Resveratrol] results in decreased expression of GPR139 mRNA (PMID 23557933)
- [Plant Extracts co-treated with Resveratrol] results in decreased expression of GPR143 mRNA (PMID 23557933)
- [Plant Extracts co-treated with Resveratrol] results in decreased expression of GPR148 mRNA (PMID 23557933)
- [Plant Extracts co-treated with Resveratrol] results in decreased expression of GPR150 mRNA (PMID 23557933)
- [Plant Extracts co-treated with Resveratrol] results in decreased expression of GPR152 mRNA (PMID 23557933)
- [Plant Extracts co-treated with Resveratrol] results in increased expression of GPR155 mRNA (PMID 23557933)
- [Plant Extracts co-treated with Resveratrol] results in decreased expression of GPR161 mRNA (PMID 23557933)
- [Plant Extracts co-treated with Resveratrol] results in decreased expression of GPR17 mRNA (PMID 23557933)
- [Plant Extracts co-treated with Resveratrol] results in decreased expression of GPR173 mRNA (PMID 23557933)
- [Plant Extracts co-treated with Resveratrol] results in decreased expression of GPR27 mRNA (PMID 23557933)
- [Plant Extracts co-treated with Resveratrol] results in decreased expression of GPR3 mRNA (PMID 23557933)
- [Plant Extracts co-treated with Resveratrol] results in decreased expression of GPR31 mRNA (PMID 23557933)
- [Plant Extracts co-treated with Resveratrol] results in decreased expression of GPR37L1 mRNA (PMID 23557933)
- [Plant Extracts co-treated with Resveratrol] results in decreased expression of GPR78 mRNA (PMID 23557933)
- [Plant Extracts co-treated with Resveratrol] results in decreased expression of GPR83 mRNA (PMID 23557933)
- [Plant Extracts co-treated with Resveratrol] results in decreased expression of GPR88 mRNA (PMID 23557933)
- [Plant Extracts co-treated with Resveratrol] results in decreased expression of GPRC5A mRNA (PMID 23557933)
- [Plant Extracts co-treated with Resveratrol] results in decreased expression of GPRIN1 mRNA (PMID 23557933)
- [Plant Extracts co-treated with Resveratrol] results in decreased expression of GPSM1 mRNA (PMID 23557933)
- [Plant Extracts co-treated with Resveratrol] results in decreased expression of GPSM3 mRNA (PMID 23557933)
- [Plant Extracts co-treated with Resveratrol] results in decreased expression of GPT mRNA (PMID 23557933)
- [Plant Extracts co-treated with Paraquat] results in increased expression of GPX1 mRNA (PMID 24141985)
- Plant Extracts inhibits the reaction [Paraquat results in decreased expression of GPX1 mRNA] (PMID 30243747)
- [Plant Extracts co-treated with Resveratrol] results in decreased expression of GPX2 mRNA (PMID 23557933)
- [Plant Extracts co-treated with Resveratrol] results in decreased expression of GRAMD1A mRNA (PMID 23557933)
- [Plant Extracts co-treated with Resveratrol] results in decreased expression of GRHL3 mRNA (PMID 23557933)
- [Plant Extracts co-treated with Resveratrol] results in decreased expression of GRIN2B mRNA (PMID 23557933)
- [Plant Extracts co-treated with Resveratrol] results in decreased expression of GRIN2C mRNA (PMID 23557933)
- [Plant Extracts co-treated with Resveratrol] results in decreased expression of GRIN2D mRNA (PMID 23557933)
- [Plant Extracts co-treated with Resveratrol] results in increased expression of GRIPAP1 mRNA (PMID 23557933)
- [Plant Extracts co-treated with Resveratrol] results in decreased expression of GRK1 mRNA (PMID 23557933)
- [Plant Extracts co-treated with Resveratrol] results in increased expression of GRK3 mRNA (PMID 23557933)
- [Plant Extracts co-treated with Resveratrol] results in increased expression of GRK5 mRNA (PMID 23557933)
- [Plant Extracts co-treated with Resveratrol] results in decreased expression of GRM3 mRNA (PMID 23557933)
- [Plant Extracts co-treated with Resveratrol] results in decreased expression of GRM4 mRNA (PMID 23557933)
- [Plant Extracts co-treated with Resveratrol] results in decreased expression of GRM7 mRNA (PMID 23557933)
- [Plant Extracts co-treated with Resveratrol] results in decreased expression of GRM8 mRNA (PMID 23557933)
- [Plant Extracts co-treated with Resveratrol] results in decreased expression of GRP mRNA (PMID 23557933)
- [Plant Extracts co-treated with Resveratrol] results in increased expression of GSAP mRNA (PMID 23557933)
- [Plant Extracts co-treated with Resveratrol] results in decreased expression of GSC mRNA (PMID 23557933)
- [Plant Extracts co-treated with Resveratrol] results in decreased expression of GSC2 mRNA (PMID 23557933)
- [Plant Extracts co-treated with Resveratrol] results in decreased expression of GSG1 mRNA (PMID 23557933)
- [Plant Extracts co-treated with Resveratrol] results in decreased expression of GSN-AS1 mRNA (PMID 23557933)
- [Plant Extracts co-treated with Paraquat] results in increased expression of GSR mRNA (PMID 24141985)
- [Plant Extracts co-treated with Resveratrol] results in increased expression of GSR mRNA (PMID 23557933)
- Plant Extracts inhibits the reaction [Fenton's reagent results in decreased activity of GSR protein] (PMID 31125207)
- [Plant Extracts co-treated with Resveratrol] results in increased expression of GSS mRNA (PMID 23557933)
- Plant Extracts inhibits the reaction [Lipopolysaccharides results in increased expression of GSTM1 mRNA] (PMID 24001438)
- Plant Extracts inhibits the reaction [Lipopolysaccharides results in increased expression of GSTP1 mRNA] (PMID 24001438)
- [Resveratrol co-treated with Plant Extracts] results in increased expression of GSTP1 mRNA (PMID 21289251)
- Plant Extracts inhibits the reaction [Lipopolysaccharides results in increased expression of GSTT1 mRNA] (PMID 24001438)
- [Plant Extracts co-treated with Resveratrol] results in decreased expression of GSX1 mRNA (PMID 23557933)
- [Plant Extracts co-treated with Resveratrol] results in increased expression of GTF2A1 mRNA (PMID 23557933)
- [Plant Extracts co-treated with Resveratrol] results in increased expression of GTF2E2 mRNA (PMID 23557933)
- [Plant Extracts co-treated with Resveratrol] results in increased expression of GTF2IRD2 mRNA (PMID 23557933)
- [Plant Extracts co-treated with Resveratrol] results in increased expression of GTF2IRD2B mRNA (PMID 23557933)
- [Plant Extracts co-treated with Resveratrol] results in increased expression of GTF3C3 mRNA (PMID 23557933)
- [Plant Extracts co-treated with Resveratrol] results in increased expression of GTPBP4 mRNA (PMID 23557933)
- [Plant Extracts co-treated with Resveratrol] results in decreased expression of GUCA2A mRNA (PMID 23557933)
- [Plant Extracts co-treated with Resveratrol] results in decreased expression of GUCY1A2 mRNA (PMID 23557933)
- [Plant Extracts co-treated with Resveratrol] results in increased expression of GUF1 mRNA (PMID 23557933)
- [Plant Extracts co-treated with Resveratrol] results in increased expression of GUSBP4 mRNA (PMID 23557933)
- [Plant Extracts co-treated with Resveratrol] results in increased expression of GXYLT1 mRNA (PMID 23557933)
- [Plant Extracts co-treated with Resveratrol] results in decreased expression of H1-10 mRNA (PMID 23557933)
- [Plant Extracts co-treated with Resveratrol] results in decreased expression of H1-8 mRNA (PMID 23557933)
- [Plant Extracts co-treated with Resveratrol] results in decreased expression of H1-9P mRNA (PMID 23557933)
- Acetylcysteine inhibits the reaction [Plant Extracts results in increased expression of H2AX protein] (PMID 31157515)
- MIR23A promotes the reaction [Plant Extracts results in increased expression of H2AX protein modified form] (PMID 21750350)
- [Plant Extracts co-treated with Resveratrol] results in increased expression of H2AZ1 mRNA (PMID 23557933)
- [Plant Extracts co-treated with Resveratrol] results in decreased expression of H2BC15 mRNA (PMID 23557933)
- [Plant Extracts co-treated with Resveratrol] results in decreased expression of H2BC17 mRNA (PMID 23557933)
- [Plant Extracts co-treated with Resveratrol] results in decreased expression of H2BC5 mRNA (PMID 23557933)
- [Plant Extracts co-treated with Resveratrol] results in decreased expression of H2BW1 mRNA (PMID 23557933)
- [Plant Extracts co-treated with Resveratrol] results in increased expression of H3-3B mRNA (PMID 23557933)
- [Plant Extracts co-treated with Resveratrol] results in increased expression of HACD3 mRNA (PMID 23557933)
- [Plant Extracts co-treated with Resveratrol] results in increased expression of HACE1 mRNA (PMID 23557933)
- [Plant Extracts co-treated with Resveratrol] results in increased expression of HACL1 mRNA (PMID 23557933)
- [Plant Extracts co-treated with Resveratrol] results in decreased expression of HAGHL mRNA (PMID 23557933)
- [Plant Extracts co-treated with Resveratrol] results in decreased expression of HAPLN2 mRNA (PMID 23557933)
- [Plant Extracts co-treated with Resveratrol] results in decreased expression of HAPLN4 mRNA (PMID 23557933)
- [Plant Extracts co-treated with Resveratrol] results in increased expression of HARS2 mRNA (PMID 23557933)
- [Plant Extracts co-treated with Resveratrol] results in decreased expression of HAUS2 mRNA (PMID 23557933)
- [Plant Extracts co-treated with Resveratrol] results in increased expression of HAUS2 mRNA (PMID 23557933)
- [Plant Extracts co-treated with Resveratrol] results in increased expression of HAUS6 mRNA (PMID 23557933)
- [Plant Extracts co-treated with Resveratrol] results in increased expression of HAUS8 mRNA (PMID 23557933)
- [Plant Extracts results in increased abundance of Cannabinoids] inhibits the reaction [TNF protein results in increased expression of HBEGF mRNA] (PMID 31250491)
- [Plant Extracts co-treated with Resveratrol] results in decreased expression of HBQ1 mRNA (PMID 23557933)
- [Plant Extracts co-treated with Resveratrol] results in increased expression of HBS1L mRNA (PMID 23557933)
- [Plant Extracts co-treated with Resveratrol] results in increased expression of HCCS mRNA (PMID 23557933)
- [Plant Extracts co-treated with Resveratrol] results in decreased expression of HCFC1R1 mRNA (PMID 23557933)
- [Plant Extracts co-treated with Resveratrol] results in increased expression of HCFC2 mRNA (PMID 23557933)
- [Plant Extracts co-treated with Resveratrol] results in increased expression of HCLS1 mRNA (PMID 23557933)
- [Plant Extracts co-treated with Resveratrol] results in decreased expression of HCRTR1 mRNA (PMID 23557933)
- [Plant Extracts co-treated with Resveratrol] results in increased expression of HDAC2 mRNA (PMID 23557933)
- [Plant Extracts co-treated with Resveratrol] results in decreased expression of HDAC5 mRNA (PMID 23557933)
- [Plant Extracts co-treated with Resveratrol] results in decreased expression of HDAC7 mRNA (PMID 23557933)
- [Plant Extracts co-treated with Resveratrol] results in increased expression of HDAC8 mRNA (PMID 23557933)
- [Plant Extracts co-treated with Resveratrol] results in increased expression of HEATR1 mRNA (PMID 23557933)
- [Plant Extracts co-treated with Resveratrol] results in increased expression of HEATR3 mRNA (PMID 23557933)
- [Plant Extracts co-treated with Resveratrol] results in decreased expression of HEATR4 mRNA (PMID 23557933)
- [Plant Extracts co-treated with Resveratrol] results in increased expression of HEATR5A mRNA (PMID 23557933)
- [Plant Extracts co-treated with Resveratrol] results in increased expression of HECTD1 mRNA (PMID 23557933)
- [Plant Extracts co-treated with Resveratrol] results in increased expression of HECTD4 mRNA (PMID 23557933)
- [Plant Extracts co-treated with Resveratrol] results in decreased expression of HECW1 mRNA (PMID 23557933)
- [Plant Extracts co-treated with Resveratrol] results in increased expression of HELQ mRNA (PMID 23557933)
- [Plant Extracts co-treated with Resveratrol] results in decreased expression of HELT mRNA (PMID 23557933)
- [Plant Extracts co-treated with Resveratrol] results in increased expression of HERC2P2 mRNA (PMID 23557933)
- [Plant Extracts co-treated with Resveratrol] results in increased expression of HERC2P4 mRNA (PMID 23557933)
- [Plant Extracts co-treated with Resveratrol] results in increased expression of HERC3 mRNA (PMID 23557933)
- Plant Extracts affects the reaction [Lipopolysaccharides affects the expression of HERC5 mRNA] (PMID 28070326)
- [Plant Extracts co-treated with Resveratrol] results in decreased expression of HES5 mRNA (PMID 23557933)
- [Plant Extracts co-treated with Resveratrol] results in increased expression of HEXA mRNA (PMID 23557933)
- Plant Extracts inhibits the reaction [Diethylhexyl Phthalate results in increased secretion of [HEXA protein binds to HEXB protein]] (PMID 20082445)
- [Plant Extracts co-treated with Resveratrol] results in decreased expression of HGC6.3 mRNA (PMID 23557933)
- Plant Extracts inhibits the reaction [HGF protein results in decreased susceptibility to Sorafenib] (PMID 32522589)
- Plant Extracts inhibits the reaction [HGF protein results in increased expression of KRT19 mRNA] (PMID 32522589)
- Plant Extracts inhibits the reaction [HGF protein results in increased expression of KRT19 protein] (PMID 32522589)
- Plant Extracts inhibits the reaction [HGF protein results in increased expression of MMP1 mRNA] (PMID 32522589)
- Plant Extracts inhibits the reaction [HGF protein results in increased expression of MMP2 mRNA] (PMID 32522589)
- Plant Extracts inhibits the reaction [HGF protein results in increased expression of MMP9 mRNA] (PMID 32522589)
- Plant Extracts inhibits the reaction [HGF protein results in increased expression of SNAI1 mRNA] (PMID 32522589)
- Plant Extracts inhibits the reaction [HGF protein results in increased expression of SNAI1 protein] (PMID 32522589)
- Plant Extracts inhibits the reaction [HGF protein results in increased expression of VIM mRNA] (PMID 32522589)
- Plant Extracts inhibits the reaction [HGF protein results in increased expression of VIM protein] (PMID 32522589)
- Plant Extracts inhibits the reaction [HGF protein results in increased phosphorylation of JUN protein] (PMID 32522589)
- Plant Extracts inhibits the reaction [HGF protein results in increased phosphorylation of MAPK8 protein] (PMID 32522589)
- Plant Extracts inhibits the reaction [HGF protein results in increased phosphorylation of MET protein] (PMID 32522589)
- [Plant Extracts co-treated with Resveratrol] results in decreased expression of HHIPL1 mRNA (PMID 23557933)
- [Plant Extracts co-treated with Resveratrol] results in increased expression of HIBCH mRNA (PMID 23557933)
